microRNA: hsa-miR-6071
Species: Mus musculus
Database: miRTarBase
Content: experimentally tested microRNA to target interactions; genes are those of the organism named

Weak evidence from HITS-CLIP聽, PMID 24038734 (2):
Ankrd69, Hmox1
